MNXR188694: Phosphopantothenate-cysteine ligase

Reaction: CDP (MNXM1102191) + H(+) (MNXM1) + N-[(R)-4-phosphopantothenoyl]-L-cysteine (MNXM730898) + phosphate (MNXM9) = CTP (MNXM1103718) + (R)-4'-phosphopantothenate (MNXM735771) + L-cysteine (MNXM738068)
Mass and charge balanced.
Compounds:
- CDP (MNXM1102191; chebi:58069), C9H12N3O11P2, charge -3, SMILES NC1=NC(=O)N([C@@H]2O[C@H](COP(=O)([O-])OP(=O)([O-])[O-])[C@@H](O)[C@H]2O)C=C1
- H(+) (MNXM1; mnx:PROTON), H, charge 1, SMILES [H+]
- N-[(R)-4-phosphopantothenoyl]-L-cysteine (MNXM730898; chebi:59458), C12H20N2O9PS, charge -3, SMILES CC(C)(COP(=O)([O-])[O-])[C@@H](O)C(=O)NCCC(=O)N[C@@H](CS)C(=O)[O-]
- phosphate (MNXM9; chebi:43474), HO4P, charge -2, SMILES [H]OP(=O)([O-])[O-]
- CTP (MNXM1103718; chebi:37563), C9H12N3O14P3, charge -4, SMILES NC1=NC(=O)N([C@@H]2O[C@H](COP(=O)([O-])OP(=O)([O-])OP(=O)([O-])[O-])[C@@H](O)[C@H]2O)C=C1
- (R)-4'-phosphopantothenate (MNXM735771; chebi:10986), C9H15NO8P, charge -3, SMILES CC(C)(COP(=O)([O-])[O-])[C@@H](O)C(=O)NCCC(=O)[O-]
- L-cysteine (MNXM738068; chebi:35235), C3H7NO2S, charge 0, SMILES [NH3+][C@@H](CS)C(=O)[O-]
EC numbers: 6.3.2.5 (phosphopantothenate--cysteine ligase (CTP))

The same reaction in each source database:
- BiGG PPNCL (Phosphopantothenate-cysteine ligase): N-((R)-4-Phosphopantothenoyl)-L-cysteine + CDP C9H12N3O11P2 + H+ + Phosphate = D-4'-Phosphopantothenate + CTP C9H12N3O14P3 + L-Cysteine
- ModelSEED rxn10003 (phosphopantothenate-cysteine ligase; PPNCL): CTP + L-Cysteine + 4-phosphopantothenate = Phosphate + H+ + CDP + (R)-4'-Phosphopantothenoyl-L-cysteine
